SynGO synapse annotation of Pdlim4
GO-CAM causal activity model. Organism: Rattus norvegicus.
Rationale: Figure 1, 2, 3: RIL (PDLIM4) interacts with AMPA receptors (GRIA1, 2/3) and α-actinin (ACTN1 and ACTN2). Figure 3b: RIL (PDLIM4) is enriched in PSD biochemical fractions from adult rat brain as compared to homogenate and synaptosomes. Figure 3c: "RIL immunoreactivity was concentrated in dendritic spines and showed partial colocalization with the presynaptic vesicular protein SV2 (Buckley and Kelly, 1985), confirming that in hippocampal principal neurons, RIL is localized mainly to the postsynaptic sites of synapses.". Experimental description: M&M: "Hippocampal primary cultures were prepared from embryonic day 18 Sprague Dawley tissue" "Generation of anti-RIL antibody. Anti-RIL polyclonal serum against the C-terminal RIL aa 317-330 peptide CDVVAVYPNAKVEL was generated at AnaSpec (San Jose, CA). Affinity purification was done by peptide-coupled SulfoLink gel (Pierce,Rockford, IL) column: 20 ml of serum, diluted 1:10 in 4°C cold PBS, was run over the column overnight at 4°C. After wash with PBS, 1 ml fractions were eluted with glycine, pH 2.5, and immediately neutralized with 1/10 volume of 1 m Tris, pH 8.0. Anti-RIL antibody (Ab)-positive fractions were selected by Western blotting of FlagRIL-expressing African green monkey kidney fibroblast cells (COS)1 lysate."
Gene products: Pdlim4

Annotated activities:
1. activity of Pdlim4 [PMID 15456832]
   occurs in: postsynaptic density (part of glutamatergic synapse (part of hippocampal formation)) [PMID 15456832]